A drug

## Properties
- Formula: C13H9F3N2O2
- Exact mass: 282.0616
- Mol weight: 282.22

## Efficacy
- Analgesic, Anti-inflammatory, COX-2 inhibitor

## Targets
- PTGS2 (COX2)
- CLCA

## Pathways of the targets
- Arachidonic acid metabolism (hsa00590)

## Class
- Anti-inflammatory
- DG01504  Nonsteroidal anti-inflammatory drug (NSAID)

Name of this drug: Niflumic acid (INN)
KEGG drug D08275
Also called: Niflugel (TN)

## Classification
- Anatomical Therapeutic Chemical (ATC) classification > M MUSCULO-SKELETAL SYSTEM > M01 ANTIINFLAMMATORY AND ANTIRHEUMATIC PRODUCTS > M01A ANTIINFLAMMATORY AND ANTIRHEUMATIC PRODUCTS, NON-STEROIDS > M01AX Other antiinflammatory and antirheumatic agents, non-steroids > M01AX02 Niflumic acid
- Anatomical Therapeutic Chemical (ATC) classification > M MUSCULO-SKELETAL SYSTEM > M02 TOPICAL PRODUCTS FOR JOINT AND MUSCULAR PAIN > M02A TOPICAL PRODUCTS FOR JOINT AND MUSCULAR PAIN > M02AA Antiinflammatory preparations, non-steroids for topical use > M02AA17 Niflumic acid
- Drug groups > Anti-inflammatory > DG01504  Nonsteroidal anti-inflammatory drug (NSAID)
- Target-based classification of drugs > Ion channels > Other ion channels > Chloride channel > CLCA
- Target-based classification of drugs > Enzymes > Oxidoreductases (EC1) > Prostaglandin synthase > PTGS2 (COX2)

## Comment
- Anilinonicotinic acid derivative
- Same as: C13698
- ATC code: M01AX02 M02AA17

## Cross-references
- CAS: 4394-00-7
- PubChem: 96024962
- ChEBI: 34888
- PDB-CCD: NFL[PDBj]
- LigandBox: D08275
- J-GLOBAL: J9.623G
